MOCO_RNA_motif regulon
Salmonella typhimurium LT2, RegPrecise 3

Biological process: Molybdopterin biosynthesis
Effector: Molybdenum
Regulator family: RF01055
Regulog: MOCO_RNA_motif - Enterobacteriales
Regulator type: RNA regulatory element
Size: 5 genes in 1 operons
Method: comparative genomics reconstruction; positions are relative to the first gene's start codon

Regulated operons:
Operon moaA-moaB-moaC-moaD-moaE
  Element: ACCACAGTAAACACT... at -131 (score 86.1)
  moaA (STM0802): Molybdenum cofactor biosynthesis protein MoaA
  moaB (STM0803): Molybdenum cofactor biosynthesis protein MoaB
  moaC (STM0804): Molybdenum cofactor biosynthesis protein MoaC
  moaD (STM0805): Molybdopterin synthase small subunit
  moaE (STM0806): Molybdopterin synthase catalytic subunit
